L-lysine biosynthesis via DAP pathway in Haemophilus influenzae (strain ATCC 51907 / DSM 11121 / KW20 / Rd)

Class: Amino-acid biosynthesis

Sub-pathway: (S)-tetrahydrodipicolinate from L-aspartate
Step 1 of 4: Bifunctional aspartokinase/homoserine dehydrogenase, gene thrA (HI_0089), UniProt P44505, EC 2.7.2.4, 1.1.1.3
  L-aspartate 4-semialdehyde + NADPH + H(+) => L-homoserine + NADP(+) [RHEA:15761]
  L-aspartate 4-semialdehyde + NADH + H(+) => L-homoserine + NAD(+) [RHEA:15757]
  L-aspartate + ATP => 4-phospho-L-aspartate + ADP [RHEA:23776]
  Cofactors: a metal cation
  Evidence for the pathway: by similarity
Step 2 of 4: Aspartate-semialdehyde dehydrogenase, gene asd (HI_0646), UniProt P44801, EC 1.2.1.11
  L-aspartate 4-semialdehyde + phosphate + NADP(+) = 4-phospho-L-aspartate + NADPH + H(+) [RHEA:24284] PMID:12071715, PMID:15272161
  Evidence for the pathway: by sequence model
Step 3 of 4: 4-hydroxy-tetrahydrodipicolinate synthase, gene dapA (HI_0255), UniProt P43797, EC 4.3.3.7
  L-aspartate 4-semialdehyde + pyruvate = (2S,4S)-4-hydroxy-2,3,4,5-tetrahydrodipicolinate + H2O + H(+) [RHEA:34171]
  Location: Cytoplasm
  Evidence for the pathway: by sequence model
Step 4 of 4: 4-hydroxy-tetrahydrodipicolinate reductase, gene dapB (HI_1308), UniProt P45153, EC 1.17.1.8
  (S)-2,3,4,5-tetrahydrodipicolinate + NAD(+) + H2O = (2S,4S)-4-hydroxy-2,3,4,5-tetrahydrodipicolinate + NADH + H(+) [RHEA:35323]
  (S)-2,3,4,5-tetrahydrodipicolinate + NADP(+) + H2O = (2S,4S)-4-hydroxy-2,3,4,5-tetrahydrodipicolinate + NADPH + H(+) [RHEA:35331]
  Location: Cytoplasm
  Function: Catalyzes the conversion of 4-hydroxy-tetrahydrodipicolinate (HTPA) to tetrahydrodipicolinate.
  Evidence for the pathway: by sequence model

Sub-pathway: LL-2,6-diaminopimelate from (S)-tetrahydrodipicolinate (succinylase route)
Step 1 of 3: 2,3,4,5-tetrahydropyridine-2,6-dicarboxylate N-succinyltransferase, gene dapD (HI_1634), UniProt P45284, EC 2.3.1.117
  (S)-2,3,4,5-tetrahydrodipicolinate + succinyl-CoA + H2O = (S)-2-succinylamino-6-oxoheptanedioate + CoA [RHEA:17325]
  Location: Cytoplasm
  Evidence for the pathway: by sequence model
Step 3 of 3: Succinyl-diaminopimelate desuccinylase, gene dapE (HI_0102), UniProt P44514, EC 3.5.1.18
  N-succinyl-(2S,6S)-2,6-diaminopimelate + H2O => (2S,6S)-2,6-diaminopimelate + succinate [RHEA:22608] PMID:12962500, PMID:18712420, PMID:26186504, PMID:33721990
  Cofactors: Zn(2+), Co(2+)
  Regulation: Competitively inhibited by L,L-DAP, D,L-DAP, 2-carboxyethylphosphonic acid (CEPA) and 5-mercaptopentanoic acid (MSPA) (PubMed:9671518, PubMed:14640610, PubMed:21577314). Succinate is a poor inhibitor (PubMed:9671518). Competitively inhibited by L-captopril with inhibition constant (Ki) of 1.8 uM (PubMed:26186504). Competitively inhibited by sulfate with 50% inhibitory concentration of 13.8 mM (PubMed:33721990).
  Evidence for the pathway: curator inference (PMID:26186504)

Sub-pathway: DL-2,6-diaminopimelate from LL-2,6-diaminopimelate
Step 1 of 1: Diaminopimelate epimerase, gene dapF (HI_0750), UniProt P44859, EC 5.1.1.7
  (2S,6S)-2,6-diaminopimelate = meso-2,6-diaminopimelate [RHEA:15393] PMID:10194362
  Regulation: Inhibited by LL-aziridino (LL-AziDAP), DL-aziridino (DL-AziDAP) (PubMed:16723397). Also inhibited by (2S,3R,6S)-2,6-diamino-3-fluoropimelate (L,L-3-fluoro-DAP) and (2R,3S,6S)-2,6-diamino-3-fluoropimelate (D,L-3-fluoro-DAP) (Ref.3).
  Location: Cytoplasm
  Evidence for the pathway: curator inference

Sub-pathway: L-lysine from DL-2,6-diaminopimelate
Step 1 of 1: Diaminopimelate decarboxylase, gene lysA (HI_0727), UniProt P44316, EC 4.1.1.20
  meso-2,6-diaminopimelate + H(+) = L-lysine + CO2 [RHEA:15101]
  Cofactors: pyridoxal 5'-phosphate
  Evidence for the pathway: by sequence model
